Pathway figure: 13 major receptor groups involved in itch and their endogenous pruritogens
Paper: Advances in Understanding the Initial Steps of Pruritoceptive Itch: How the Itch Hits the Switch. Shirin Kahremany, et al. Int J Mol Sci. 2020 Jul;21(14):4883. PMC7402353, F3
Automatic matches of the figure's words to Homo sapiens gene names (unchecked): ITCH, TRPA1, TRPV1
Automatic matches of the figure's words to Mus musculus gene names (unchecked): Itch, Trpa1, Trpv1, nr, sno

Caption: Schematic representation of the 13 major receptor groups involved in itch and their endogenous pruritogens. Each receptor is colored based on two parameters: First, GPCR signaling (blue button) or non-GPCR signaling (white button) and second, ion channel signaling pathway. TRPA1/TRPV1 signaling is represented by a blue sector, TRPV1 signaling is represented by a yellow sector and TRPA1 signaling is represented by an orange sector. The arrows indicate the type of contribution of the receptor and its endogenous pruritogens to itch sensation. White arrows represent itch modulators and grey arrows represent itch mediators.
